Kinetic measurements of one enzymatic reaction
Agrobacterium tumefaciens: 4-hydroxy-tetrahydrodipicolinate synthase (EC 4.3.3.7), dapA (Q8UGL3). Source: Identification of the bona fide DHDPS from a common plant pathogen (PMID 24677246).
  forward direction; rate law Ping Pong Bi Bi; recombinant; pH 8, 30 °C; Km(Pyruvate) 0.00031 ± 1e-05 M, concentration(L-Aspartate 4-semialdehyde) 5e-05 to 0.0025 M, concentration(Pyruvate) 0.0003 to 0.003 M, concentration(unknown compound) 3e-08 M, Vmax 0.0004333 mol s^-1 g^-1, Km(L-Aspartate 4-semialdehyde) 0.00032 ± 1e-05 M
  forward direction; inhibited by Lysine; rate law Mixed inhibition; recombinant; pH 8, 30 °C; concentration(Lysine) 0 to 0.003 M, concentration(L-Aspartate 4-semialdehyde) 0.0005 M, Ki(Lysine) 0.00019 ± 3e-05 M, concentration(Pyruvate) 0 to 0.002 M, Ki(Lysine) 0.00057 ± 7e-05 M, concentration(unknown compound) 3e-08 M
  forward direction; inhibited by Lysine; rate law Noncompetitive inhibition; recombinant; pH 8, 30 °C; concentration(Lysine) 0 to 0.003 M, concentration(L-Aspartate 4-semialdehyde) 0 to 0.0018 M, Ki(Lysine) 0.00015 ± 3e-05 M, concentration(unknown compound) 3e-08 M, concentration(Pyruvate) 0.005 M
Escherichia coli: 4-hydroxy-tetrahydrodipicolinate synthase (EC 4.3.3.7), dapA (P0A6L2). Source: Kinetic, spectral, and structural studies of the slow-binding inhibition of the Escherichia coli dihydrodipicolinate synthase by 2, 4-oxo-pentanoic acid (PMID 33639104).
  forward direction; inhibited by Acetopyruvate; rate law Competitive inhibition; recombinant; pH 7, 25 °C; Ki(Acetopyruvate) 2e-05 ± 4e-06 M, concentration(unknown compound) 5e-10 M, Km(Pyruvate) 7.2e-05 ± 1.1e-05 M, concentration(L-Aspartate 4-semialdehyde) 0.0002 M, concentration(Pyruvate) 5e-05 to 0.0005 M, concentration(Acetopyruvate) 0 to 0.0001 M, Km(Pyruvate) 4.8e-05 ± 9e-06 M
  forward direction; inhibited by Acetopyruvate; rate law Michaelis-Menten modified; recombinant; pH 7.3, 25 °C; concentration(unknown compound) 1.5e-09 M, Vmax 5.133e-07 ± 1.167e-08 M s^-1, Ki(Acetopyruvate) 1.4e-06 ± 1e-07 M, concentration(Pyruvate) 0.001 M, concentration(Acetopyruvate) 0 to 2.5e-05 M, concentration(L-Aspartate 4-semialdehyde) 0.0002 M
Escherichia coli: 4-hydroxy-tetrahydrodipicolinate synthase (EC 4.3.3.7), dapA (P0A6L2), dapA (P63943), dapA (P63944). Source: Dihydrodipicolinate synthase (DHDPS) from Escherichia coli displays partial mixed inhibition with respect to its first substrate, pyruvate (PMID 15194235).
  forward direction; inhibited by L-Lysine; rate law Mixed partial inhibition; recombinant; pH 8, 30 °C; Km(Pyruvate) 0.00014 ± 1e-05 M, Ki(L-Lysine) 0.0039 M, concentration(Pyruvate) 5e-05 to 0.0022 M, concentration(L-Lysine) 0 to 0.005 M, Vmax 0.0027 ± 0.001 mol s^-1 g^-1, Vmax 0.059 ± 0.002 mol s^-1 g^-1, Ki(L-Lysine) 0.00018 ± 0.00016 M, concentration(L-Aspartate 4-semialdehyde) 0.0015 M
Escherichia coli: 4-hydroxy-tetrahydrodipicolinate synthase (EC 4.3.3.7), dapA (P63943), dapA (P63944), dapA (P0A6L2). Source: Dihydrodipicolinate synthase (DHDPS) from Escherichia coli displays partial mixed inhibition with respect to its first substrate, pyruvate (PMID 15194235).
  forward direction; inhibited by L-Lysine; rate law Noncompetitive partial inhibition; recombinant; pH 8, 30 °C; Vmax 0.0054 mol s^-1 g^-1, concentration(L-Aspartate 4-semialdehyde) 4e-05 to 0.0015 M, Ki(L-Lysine) 0.00032 ± 3e-05 M, Vmax 0.057 ± 0.001 mol s^-1 g^-1, concentration(Pyruvate) 0.0022 M, concentration(L-Lysine) 0 to 0.005 M, Km(L-Aspartate 4-semialdehyde) 0.00012 ± 1e-05 M
Escherichia coli: 4-hydroxy-tetrahydrodipicolinate synthase (EC 4.3.3.7), dapA (P63944), dapA (P0A6L2), dapA (P63943). Source: Dihydrodipicolinate synthase (DHDPS) from Escherichia coli displays partial mixed inhibition with respect to its first substrate, pyruvate (PMID 15194235).
  forward direction; rate law Ping Pong Bi Bi; recombinant; pH 8, 30 °C; concentration(L-Aspartate 4-semialdehyde) 4e-05 to 0.0015 M, Km(Pyruvate) 0.00026 ± 3e-05 M, concentration(Pyruvate) 5e-05 to 0.0022 M, Km(L-Aspartate 4-semialdehyde) 0.00011 ± 1e-05 M, Vmax 0.059 ± 0.002 mol s^-1 g^-1, kcat 124 s^-1
Pisum sativum: 4-hydroxy-tetrahydrodipicolinate synthase (EC 4.3.3.7). Source: Purification and characterization of dihydrodipicolinate synthase from pea (PMID 16668753).
  forward direction; rate law Michaelis-Menten; pH 8, 35 °C; concentration(Pyruvate) 0 to 0.02 M, Km(Pyruvate) 0.0017 M, concentration(L-Aspartate 4-semialdehyde) 0.0016 M
  forward direction; rate law Michaelis-Menten; pH 8, 35 °C; concentration(Pyruvate) 0.02 M, concentration(L-Aspartate 4-semialdehyde) 0 to 0.003 M, Km(L-Aspartate 4-semialdehyde) 0.0004 M
  forward direction; inhibited by L-Lysine; rate law Allosteric inhibition; pH 8, 35 °C; concentration(L-Aspartate 4-semialdehyde) 0 to 0.002 M, concentration(L-Lysine) 0 to 0.06 M, concentration(Pyruvate) 0.02 M, IC50(L-Lysine) 2e-05 M, Hill coefficient(L-Lysine) 2.95
  forward direction; inhibited by S-(2-Aminoethyl)-L-cysteine; rate law Allosteric inhibition; pH 8, 35 °C; IC50(S-(2-Aminoethyl)-L-cysteine) 0.00016 M, concentration(Pyruvate) 0.02 M, Hill coefficient(S-(2-Aminoethyl)-L-cysteine) 2.8, concentration(L-Aspartate 4-semialdehyde) 0 to 0.002 M, concentration(S-(2-Aminoethyl)-L-cysteine) 0 to 0.0002 M
  forward direction; inhibited by Aminoethoxyvinylglycine; rate law Allosteric inhibition; pH 8, 35 °C; concentration(L-Aspartate 4-semialdehyde) 0 to 0.002 M, IC50(Aminoethoxyvinylglycine) 0.000155 M, concentration(Aminoethoxyvinylglycine) 0 to 0.0008 M, concentration(Pyruvate) 0.02 M, Hill coefficient(Aminoethoxyvinylglycine) 2.45
Staphylococcus aureus: 4-hydroxy-tetrahydrodipicolinate synthase (EC 4.3.3.7), dapA (Q5HG25). Source: Structural and functional characterization of Staphylococcus aureus dihydrodipicolinate synthase (PMID 18671976).
  forward direction; rate law Ping Pong Bi Bi; recombinant; pH 8; Vmax 0.0053 ± 0.00042 mol s^-1 g^-1, Km(Pyruvate) 0.00012 ± 1e-05 M, concentration(L-Aspartate 4-semialdehyde) 9.375e-05 to 0.003 M, concentration(Pyruvate) 7.5e-05 to 0.003 M, Km(L-Aspartate 4-semialdehyde) 0.00033 ± 2.5e-05 M
  forward direction; inhibited by Lysine
Triticum aestivum: 4-hydroxy-tetrahydrodipicolinate synthase (EC 4.3.3.7). Source: Purification and characterization of dihydrodipicolinate synthase from wheat suspension cultures (PMID 16665646).
  forward direction; tissue cell suspension culture; rate law Ping Pong Bi Bi; pH 8, 30 °C; concentration(Pyruvate) 0.002 to 0.01 M, concentration(L-Aspartate 4-semialdehyde) 8e-05 to 0.001 M, Km(L-Aspartate 4-semialdehyde) 0.0008 M
  forward direction; tissue cell suspension culture; rate law Ping Pong Bi Bi; pH 8, 30 °C; concentration(L-Aspartate 4-semialdehyde) 8.4e-05 to 0.00084 M, Km(Pyruvate) 0.01176 M, concentration(Pyruvate) 0.002 to 0.01 M
  forward direction; tissue cell suspension culture; inhibited by L-Lysine; rate law Allosteric inhibition; pH 8, 30 °C; concentration(L-Aspartate 4-semialdehyde) 0.0008 M, IC50(L-Lysine) 5.1e-05 M, Hill coefficient(L-Lysine) 2.5, concentration(Pyruvate) 0.02 M, concentration(L-Lysine) 0 to 0.0001 M
  forward direction; tissue cell suspension culture; inhibited by threo-4-Hydroxy-L-lysine; rate law Allosteric inhibition; pH 8, 30 °C; concentration(Pyruvate) 0.02 M, concentration(threo-4-Hydroxy-L-lysine) 0 to 1e-06 M, Hill coefficient(threo-4-Hydroxy-L-lysine) 1.8, concentration(L-Aspartate 4-semialdehyde) 0.0008 M, IC50(threo-4-Hydroxy-L-lysine) 0.000141 M
  forward direction; tissue cell suspension culture; inhibited by S-(2-Aminoethyl)-L-cysteine; rate law Allosteric inhibition; pH 8, 30 °C; concentration(S-(2-Aminoethyl)-L-cysteine) 0 to 0.001 M, Hill coefficient(S-(2-Aminoethyl)-L-cysteine) 1.7, concentration(L-Aspartate 4-semialdehyde) 0.0008 M, IC50(S-(2-Aminoethyl)-L-cysteine) 0.000288 M, concentration(Pyruvate) 0.02 M
  forward direction; tissue cell suspension culture; inhibited by Homolysine; rate law Allosteric inhibition; pH 8, 30 °C; IC50(Homolysine) 0.001 M, concentration(Homolysine) 0 to 0.01 M, concentration(L-Aspartate 4-semialdehyde) 0.0008 M, Hill coefficient(Homolysine) 2, concentration(Pyruvate) 0.02 M
  forward direction; tissue cell suspension culture; inhibited by N6-Methyl-L-lysine; rate law Allosteric inhibition; pH 8, 30 °C; IC50(N6-Methyl-L-lysine) 0.001 M, concentration(N6-Methyl-L-lysine) 0.0005 to 0.006 M, Hill coefficient(N6-Methyl-L-lysine) 2.3, concentration(Pyruvate) 0.02 M, concentration(L-Aspartate 4-semialdehyde) 0.0008 M
  forward direction; tissue cell suspension culture; inhibited by allo-delta-Hydroxylysine; rate law Allosteric inhibition; pH 8, 30 °C; IC50(allo-delta-Hydroxylysine) 0.00124 M, concentration(allo-delta-Hydroxylysine) 0.001 to 0.01 M, concentration(L-Aspartate 4-semialdehyde) 0.0008 M, Hill coefficient(allo-delta-Hydroxylysine) 2, concentration(Pyruvate) 0.02 M
Triticum aestivum: 4-hydroxy-tetrahydrodipicolinate synthase (EC 4.3.3.7). Source: The enzymology of lysine biosynthesis in higher plants. The occurrence, characterization and some regulatory properties of dihydrodipicolinate synthase (PMID 598503).
  forward direction; tissue germ; rate law Michaelis-Menten; pH 8.5; concentration(Pyruvate) 0.01 M, Km(L-Aspartate 4-semialdehyde) 0.001 M, concentration(L-Aspartate 4-semialdehyde) 0.004 M
  forward direction; tissue germ; rate law Hill Cooperativity; pH 8.5; Hill coefficient(Pyruvate) 3.3, S_half(Pyruvate) 0.0042 M, concentration(Pyruvate) 0 to 0.04 M, concentration(L-Aspartate 4-semialdehyde) 0.004 M
  forward direction; tissue germ; inhibited by L-Lysine
Zea mays: 4-hydroxy-tetrahydrodipicolinate synthase (EC 4.3.3.7), P26259. Source: Isolation and characterization of dihydrodipicolinate synthase from maize (PMID 16668206).
  forward direction; tissue leaf blade; rate law Ping Pong Bi Bi; pH 8, 37 °C; Km(Pyruvate) 0.0021 M, Km(L-Aspartate 4-semialdehyde) 0.0006 M, concentration(L-Aspartate 4-semialdehyde) 0 to 0.0028 M, concentration(Pyruvate) 0 to 0.02 M
  forward direction; tissue leaf blade; inhibited by Lysine; rate law Allosteric inhibition; pH 8, 37 °C; concentration(L-Aspartate 4-semialdehyde) 0.00035 M, Hill coefficient(Lysine) 3.3, IC50(Lysine) 2.3e-05 M, concentration(Lysine) 0 to 8e-05 M, concentration(Pyruvate) 0.0002 to 0.01 M
  forward direction; tissue leaf blade; inhibited by Lysine; rate law Allosteric inhibition; pH 8, 37 °C; IC50(Lysine) 3.2e-05 M, concentration(L-Aspartate 4-semialdehyde) 0.00035 M, concentration(Lysine) 0 to 8e-05 M, concentration(Pyruvate) 0.0002 to 0.01 M, Hill coefficient(Lysine) 2.6
  forward direction; tissue leaf blade; inhibited by Lysine; rate law Allosteric inhibition; pH 8, 37 °C; IC50(Lysine) 3e-05 M, concentration(L-Aspartate 4-semialdehyde) 0.00035 M, Hill coefficient(Lysine) 2.6, concentration(Lysine) 0 to 8e-05 M, concentration(Pyruvate) 0.0002 to 0.01 M
  forward direction; tissue leaf blade; inhibited by Lysine; rate law Allosteric inhibition; pH 8, 37 °C; Hill coefficient(Lysine) 2.6, concentration(Pyruvate) 0.0002 to 0.01 M, concentration(L-Aspartate 4-semialdehyde) 0.00035 M, IC50(Lysine) 2.3e-05 M, concentration(Lysine) 0 to 8e-05 M

Reaction: Pyruvate + L-Aspartate 4-semialdehyde <-> 2 H2O + L-2,3-Dihydrodipicolinate (SABIO-RK)